Type: chemical
Organism: Homo sapiens

Targets:
1. [this chemical] up-regulates the activity of OPRD1 by chemical activation. PMID 9686407
2. [this chemical] down-regulates the activity of OPRK1 by chemical inhibition. PMID 9262330, PMID 9686407
3. [this chemical] down-regulates the activity of OPRM1 by chemical inhibition. PMID 9686407

Regulator: Diprenorphine
Identifier: CHEBI:4650